Organism: Wigglesworthia glossinidia brevipalpis

Sub-pathway: deamido-NAD(+) from nicotinate D-ribonucleotide
Step 1 of 1: Probable nicotinate-nucleotide adenylyltransferase, gene nadD (WIGBR1710), UniProt Q8D330, EC 2.7.7.18
  nicotinate beta-D-ribonucleotide + ATP + H(+) = deamido-NAD(+) + diphosphate [RHEA:22860]
  Evidence for the pathway: by sequence model

Sub-pathway: quinolinate from iminoaspartate
Step 1 of 1: Quinolinate synthase, gene nadA (WIGBR1580), UniProt Q8D343, EC 2.5.1.72
  iminosuccinate + dihydroxyacetone phosphate => quinolinate + phosphate + 2 H2O + H(+) [RHEA:25888]
  Cofactors: [4Fe-4S] cluster
  Location: Cytoplasm
  Function: Catalyzes the condensation of iminoaspartate with dihydroxyacetone phosphate to form quinolinate.
  Evidence for the pathway: by sequence model

Pathway: NAD(+) biosynthesis (cofactor biosynthesis) in Wigglesworthia glossinidia brevipalpis.
